Caption: Kavalactons might be neuroprotective via multiple pathways.Kavalactone activates the p38, which in turn activates downstream kinase, and phosphorylation and degradation of IκB leads to translocation of NF-κB to the nucleus. One of the gene expression activated by NF-κB activation is COX-2. COX-2 converts arachidoinic acid into prostaglandins and up-regulation of many pro-inflamamtory cytokine follows. (2) Upon oxidative stress, the transcription factor Nrf2 was activated and released from keap1 (not shown in this diagram). ERK phosphorylation is upstream to the Nrf2 activation in neural cells treated with kavalacones. Nrf2 translocates to the nucleus and binds to the a cis-acting ARE to activate many downstream antioxidation genes, including HO-1, and protects the cells from oxidative stress and cell death. Inhibitory activity of kavalactone single compound on signaling molecule. Activation activity of kavalactone single compound on signaling molecule. Member of a signaling pathway promotes the activity of the next member. Member of a signaling pathway inihibits the activity of the next member.IκB: Inhibitor of kappaB; NF-κB: nuclear factor-kappaB; COX-2: cyclooxygenase 2; Nrf2: NF-E2-related factor 2; ERK: extracellular regulated protein kinases; HO-1: heme oxygenase 1; iNOS: inducible nitric oxide synthase; NO: nitric oxide; ARE: antioxidant responsive element; DDK: dihydro-5,6-dehydrokavain; DK: dehydrokavain.
Paper: Neuroprotective properties of kavalactones. Yew-Min Tzeng, et al. Neural Regen Res. 2015 Jun;10(6):875-877. PMC4498339, F1
Pathway figure: Kavalactons might be neuroprotective via multiple pathways.Kavalactone activates the p38, which in turn activates downstream kinase, and phosphorylation and degradation of IKB leads to translocation of NFKB to the nucleus
